TNNT1: pathway-derived functional interactions
Reactome functional interaction network. Organism: Homo sapiens.

- TNNT1 is acted on by [catalysis, same complex, shared input] MYH3, MYH6, MYH8, MYL1, MYL2, MYL3, MYL4.
- TNNT1 is functionally linked, without direction, to [same complex] ACTN2, ACTN3, DES, DMD, MYBPC1, MYBPC2, MYBPC3, NEB, TCAP, TMOD1, TNNC1, TNNC2, TNNI1, TNNI2, TNNI3, TPM1, TPM2, TPM3, TPM4, TTN, VIM.